benzo(a)pyrene-3,6-quinone
Mus musculus, Comparative Toxicogenomics Database, MeSH C018003

Benzo(a)pyrene-3,6-quinone results in increased expression of mRNA:
- Hmox1 (PMID 10975858)
